# slc45
Organism: Homo sapiens
Source: Surfaceome, functional category of intercellular communication
Parent category: transporter

Members (2):
SLC45A2, SLC45A4